MNXR203819: reaction in the MetaNetX namespace

Reaction: an N(4)-{beta-D-GlcNAc-(1->2)-alpha-D-Man-(1->3)-[beta-D-GlcNAc-(1->2)-alpha-D-Man-(1->6)]-beta-D-Man-(1->4)-beta-D-GlcNAc-(1->4)-[alpha-L-Fuc-(1->6)]-beta-D-GlcNAc}-L-asparaginyl-[protein] (MNXM1090658) + UDP-alpha-D-galactose (MNXM1104754) = UDP (MNXM1102128) + an N(4)-{beta-D-Gal-(1->4)-beta-D-GlcNAc-(1->2)-alpha-D-Man-(1->3)-[beta-D-GlcNAc-(1->2)-alpha-D-Man-(1->6)]-beta-D-Man-(1->4)-beta-D-GlcNAc-(1->4)-[alpha-L-Fuc-(1->6)]-beta-D-GlcNAc}-L-asparaginyl-[protein] (MNXM1563548)
Not balanced or not checked.
Compounds:
- an N(4)-{beta-D-GlcNAc-(1->2)-alpha-D-Man-(1->3)-[beta-D-GlcNAc-(1->2)-alpha-D-Man-(1->6)]-beta-D-Man-(1->4)-beta-D-GlcNAc-(1->4)-[alpha-L-Fuc-(1->6)]-beta-D-GlcNAc}-L-asparaginyl-[protein] (MNXM1090658; rheaG:13532)
- UDP-alpha-D-galactose (MNXM1104754; chebi:66914), C15H22N2O17P2, charge -2, SMILES O=C1C=CN([C@@H]2O[C@H](COP(=O)([O-])OP(=O)([O-])O[C@H]3O[C@H](CO)[C@H](O)[C@H](O)[C@H]3O)[C@@H](O)[C@H]2O)C(=O)N1
- UDP (MNXM1102128; chebi:58223), C9H11N2O12P2, charge -3, SMILES O=C1C=CN([C@@H]2O[C@H](COP(=O)([O-])OP(=O)([O-])[O-])[C@@H](O)[C@H]2O)C(=O)N1
- an N(4)-{beta-D-Gal-(1->4)-beta-D-GlcNAc-(1->2)-alpha-D-Man-(1->3)-[beta-D-GlcNAc-(1->2)-alpha-D-Man-(1->6)]-beta-D-Man-(1->4)-beta-D-GlcNAc-(1->4)-[alpha-L-Fuc-(1->6)]-beta-D-GlcNAc}-L-asparaginyl-[protein] (MNXM1563548; rheaG:20253)

The same reaction in each source database:
- Rhea 83959: an N(4)-{beta-D-GlcNAc-(1->2)-alpha-D-Man-(1->3)-[beta-D-GlcNAc-(1->2)-alpha-D-Man-(1->6)]-beta-D-Man-(1->4)-beta-D-GlcNAc-(1->4)-[alpha-L-Fuc-(1->6)]-beta-D-GlcNAc}-L-asparaginyl-[protein] + UDP-alpha-D-galactose = an N(4)-{beta-D-Gal-(1->4)-beta-D-GlcNAc-(1->2)-alpha-D-Man-(1->3)-[beta-D-GlcNAc-(1->2)-alpha-D-Man-(1->6)]-beta-D-Man-(1->4)-beta-D-GlcNAc-(1->4)-[alpha-L-Fuc-(1->6)]-beta-D-GlcNAc}-L-asparaginyl-[protein] + UDP + H(+)
